indole glucosinolate activation (intact plant cell)

Organisms with evidence: Arabidopsis thaliana
Source: MetaCyc

Reactions in order:
1. glucobrassicin + oxygen + a reduced [NADPH-hemoprotein reductase] => 4-hydroxyglucobrassicin + an oxidized [NADPH-hemoprotein reductase] + H2O (EC 1.14.13.M51; RXN-2162)
   enzyme: glucobrassicin monooxygenase [Arabidopsis thaliana], encoded by CYP81F2 (At5g57220)
2. S-adenosyl-L-methionine + 4-hydroxyglucobrassicin => 4-methoxyglucobrassicin + S-adenosyl-L-homocysteine + H+ (EC 2.1.1.-; RXN-2163)
   no enzyme is linked to this step in the database
3. 4-methoxyglucobrassicin + H2O => 4-methoxy-3-indolylmethyl glucosinolate aglycone + D-glucopyranose + H+ (EC 3.2.1.147; RXNQT-4359)
   enzyme: 4-methoxy-3-indolylmethylglucosinolate glucohydrolase [Arabidopsis thaliana], encoded by PEN2 (At2g44490); located in peroxisome
4. 4-methoxy-3-indolylmethyl glucosinolate aglycone => 4-methoxy-3-indolylmethylisothiocyanate + sulfate (RXNQT-4360; spontaneous)
5. 4-methoxy-3-indolylmethylisothiocyanate + glutathione => (glutathion-S-yl)-4-methoxy-3-indolylmethylisothiocyanate (EC 2.5.1.-; RXNQT-4361)
   no enzyme is linked to this step in the database
6. (glutathion-S-yl)-4-methoxy-3-indolylmethylisothiocyanate + 2 H2O => 4-methoxy-3-indolylmethylamine + raphanusamate + L-glutamate + glycine (RXNQT-4362)
   no enzyme is linked to this step in the database
7. glucobrassicin + H2O => indol-3-yl-acetothiohydroxamate-O-sulfonate + D-glucopyranose + H+ (EC 3.2.1.147; RXN-1444)
   enzyme: indol-3-ylmethylglucosinolate glucohydrolase [Arabidopsis thaliana], encoded by PEN2 (At2g44490); located in peroxisome
8. indol-3-yl-acetothiohydroxamate-O-sulfonate => indolylmethylisothiocyanate + sulfate (RXNQT-4350; spontaneous)
9. indolylmethylisothiocyanate + glutathione => indol-3-ylmethylisothiocyanate-glutathione (EC 2.5.1.18; RXNQT-4363)
   enzyme: indolylmethylisothiocyanate:glutathione transferase [Arabidopsis thaliana], encoded by GSTU13 (At1g27130)
10. indol-3-ylmethylisothiocyanate-glutathione + H2O => indol-3-ylmethylisothiocyanate-[γ-Glu-Cys} + glycine (EC 3.4.17.25; RXN-19576)
   enzyme: indol-3-ylmethylisothiocyanate-glutatione carboxypeptidase [Arabidopsis thaliana], encoded by PCS1 (At5g44070); activated by Cd2+
11. indol-3-ylmethylisothiocyanate-[γ-Glu-Cys} + H2O => indol-3-ylmethylisothiocyanate-L-cysteine + L-glutamate (EC 3.4.19.13; RXN-19574)
   no enzyme is linked to this step in the database
12. indol-3-ylmethylisothiocyanate-L-cysteine => 3-(aminomethyl)indole + raphanusamate (RXNQT-4364)
   no enzyme is linked to this step in the database

Genes (4): CYP81F2, PEN2, GSTU13, PCS1

Identifier: PWYQT-4477
Synonyms: indole glucosinolate breakdown (the PEN2 pathway); indole glucosinolate breakdown (intact plant cell)
Pathway class: Glucosinolate Activation
Expected taxonomic range: Brassicales
